PTGFR (prostaglandin F receptor (FP))
Signalling relations curated in SPIKE. Organism: Homo sapiens.

- Member of: Rhodopsin-alpha (family)
- Interacts with: PTGDS (IP) [PMID 16713569]